# (+)-cis-3,4-Dihydrophenanthrene-3,4-diol
KEGG compound C04468
Also called: cis-3,4-Dihydroxy-3,4-dihydrophenanthrene

Properties:
* Formula: C14H12O2
* Exact mass: 212.0837
* Mol weight: 212.24

Reactions:
* (+)-cis-3,4-Dihydrophenanthrene-3,4-diol + NAD+ <=> Phenanthrene-3,4-diol + NADH + H+ (R04151, EC 1.3.1.49)
* Phenanthrene + NADH + H+ + Oxygen <=> (+)-cis-3,4-Dihydrophenanthrene-3,4-diol + NAD+ (R05843, EC 1.13.11.-)

Pathways:
* Polycyclic aromatic hydrocarbon degradation (map00624)
* Metabolic pathways (map01100)
* Microbial metabolism in diverse environments (map01120)
* Degradation of aromatic compounds (map01220)

Cross-references:
* PubChem: 7091
* ChEBI: 15386
* J-GLOBAL: J1.263.551F
